Organism: Bos taurus
Type: enzyme
General function: Involved in ATP binding

Associated metabolites
ADP; Phosphate

Protein: Tyrosine-protein kinase receptor (gene NTRK3, UniProt A8KC75, BMDBP00183)